MNXR132513: reaction in the MetaNetX namespace

Reaction: Enzyme-ligand complex = RPE65 + retinol
Not balanced or not checked.

The same reaction in each source database:
- SABIO-RK 13980: Retinol + RPE65 = Enzyme-ligand complex
